# disabled homolog 1
KEGG ortholog K20054
Symbol: DAB1

Pathways:
- Spinocerebellar ataxia (map05017)

Diseases:
- Spinocerebellar ataxia (SCA) (H00063)

Functional classification:
- KEGG Orthology (KO) > Brite Hierarchies > Protein families: genetic information processing > Membrane trafficking
- Membrane trafficking > Endocytosis > Clathrin-mediated endocytosis > LDLR adaptor proteins

Genes in model organisms:
- Homo sapiens (human): DAB1
- Mus musculus (house mouse): Dab1
- Rattus norvegicus (rat): Dab1
- Danio rerio (zebrafish): dab1a

References:
- Bottner M et al. Expression and regulation of reelin and its receptors in the enteric nervous system. Mol Cell Neurosci 61:23-33 (2014) doi:10.1016/j.mcn.2014.05.001
- Lambert de Rouvroit C and Goffinet AM. Cloning of human DAB1 and mapping to chromosome 1p31-p32. Genomics 53:246-7 (1998) PMID:9790777
